Pathway figure: Integrated stress response signaling pathway
Paper: The integrated stress response in neurodegenerative diseases. Maria Astrid Bravo-Jimenez, et al. Mol Neurodegener. 2025;20(NA). PMC11837473, F1
Candidate Homo sapiens genes, from OCR of the figure and alias matching: ELF2, MT-TA, ATF4

Caption: The integrated stress response signaling pathway. The ISR can be initiated upon sensing ER stress, dsRNA, amino acid deprivation, and heme depletion, which are recognized by PERK, PKR, GCN2, and HRI respectively. Once activated, the four kinases converge in the phosphorylation of eIF2α that then activates ATF4. ATF4 translocate to the nucleus in which promotes the translation of stress response genes. Evidence shows regulation of ISR through “negative feedback”. ATF4 induces the expression of GADD34, which promotes the dephosphorylation of eIF2α by recruiting CReP and PP1c, hence restoring protein synthesis. Figure was created in BioRender
